Biosynthesis of erythromycin in Aeromicrobium erythreum

Organism: Aeromicrobium erythreum (NCBI taxon 2041)
Biosynthetic class: PKS
Locus: AY623658.2
Annotation: completeness unknown, quality questionable.

Compounds
- erythromycin: C37H67NO13, 733.4612 Da; SMILES CC[C@@H]1[C@@]([C@@H]([C@H](C(=O)[C@@H](C[C@@]([C@@H]([C@H]([C@@H]([C@H](C(=O)O1)C)O[C@H]2C[C@@]([C@H]([C@@H](O2)C)O)(C)OC)C)O[C@H]3[C@@H]([C@H](C[C@H](O3)C)N(C)C)O)(C)O)C)C)O)(C)O; bioactivity: antibacterial; database ids pubchem:12560

Genes, in cluster order
- AAU93784.2: putative transcriptional repressor
- AAU93785.1: putative dehydrogenase/reductase. predicted role: biosynthetic, additional; domain order PKS_KR
- AAU93786.2: unknown
- eryD1 (AAU93787.1): dTDP-glucose synthase. predicted role: biosynthetic, additional; domains NTP_transf_3
- eryC1 (AAU93788.2): transaminase. predicted role: biosynthetic, additional; domain order Aminotran_1_2
- eryBVII (AAU93789.1): dTDP-4-keto-6-deoxyglucose 3,5-epimerase. predicted role: biosynthetic, additional; domains dTDP_sugar_isom
- eryCV (AAU93790.1): deoxyhexose reductase
- eryCIV (AAU93791.1): deoxyhexose dehydratase. predicted role: biosynthetic, additional; domain order Aminotran_5
- eryBVI (AAU93792.1): deoxyhexose dehydratase
- eryTII (AAU93793.1): thioesterase type II. predicted role: biosynthetic, additional; domain order Thioesterase
- eryP (AAU93794.1): phosphopantetheinyl transferase. predicted role: biosynthetic, additional; domain order ACPS
- eryK (AAU93795.1): erythromycin C-12 hydroxylase. predicted role: biosynthetic, additional; domains p450
- ermR (AAU93796.1): ribosomal RNA methyltransferase. predicted role: resistance
- eryBI (AAU93797.1): beta-glucosidase
- eryBIII (AAU93798.1): methyltransferase
- eryF (AAU93799.1): cytochrome P450 oxidoreductase. predicted role: biosynthetic, additional; domains p450
- eryTI (AAU93800.1): thioesterase. predicted role: biosynthetic, additional; domain order Thioesterase
- eryG (AAU93801.1): methylase. predicted role: biosynthetic, additional; domain order oMT
- eryBII (AAU93802.1): deoxyhexose reductase. predicted role: biosynthetic, additional
- eryCIII (AAU93803.1): L-desosaminyltransferase. predicted role: biosynthetic, additional; domains MGT
- eryCII (AAU93804.1): deoxyhexose isomerase. predicted role: biosynthetic, additional; domains p450
- eryAIII (AAU93805.2): polyketide synthase modules 5 and 6. predicted role: biosynthetic; domain order PKS_Docking_Nterm - PKS_KS(Modular-KS) - PKS_AT - PKS_KR - PKS_PP - PKS_KS(Modular-KS) - PKS_AT - PKS_KR - ACP - Thioesterase
- eryAII (AAU93806.2): polyketide synthase modules 3 and 4. predicted role: biosynthetic; domain order PKS_Docking_Nterm - PKS_KS(Modular-KS) - PKS_AT - PKS_KR - PKS_PP - PKS_KS(Modular-KS) - PKS_AT - PKS_DH - PKS_ER - PKS_KR - ACP
- eryAI (AAU93807.2): polyketide synthase modules 1 and 2. predicted role: biosynthetic; domain order PKS_AT - ACP - PKS_KS(Modular-KS) - PKS_AT - PKS_DHt - PKS_KR - ACP - PKS_KS(Modular-KS) - PKS_AT - PKS_KR - ACP - PKS_Docking_Cterm
- eryBIV (AAU93808.1): deoxyhexose dehydratase. predicted role: biosynthetic, additional; domain order NAD_binding_4
- eryBV (AAU93809.2): L-mycarosyltransferase. predicted role: biosynthetic, additional; domains MGT
- eryCVI (AAU93810.1): N-methyltransferase. predicted role: biosynthetic, additional
- AAU93811.1: marR family transcriptional regulator. predicted role: regulatory
- AAU93812.1: putative oxidoreductase. predicted role: other
- AAU93813.2: LipN. predicted role: biosynthetic, additional
- AAU93814.2: monoamine oxidase. predicted role: biosynthetic, additional; domains DAO

References: PMID 15257441